SynGO synapse annotation of Cacng3
Organism: Rattus norvegicus
Type: Gene Ontology causal activity model
Rationale: TARP γ-3 is an integral membrane protein found in the postsynaptic density membrane. Fig. 6A: "TARPs colocalize with AMPARs at excitatory synapses." Subcellular fractionation and western blot analysis showed TARP γ-3 is enriched in synaptosomes and is resistant to extraction from synaptic membranes with Triton X-100 (PSDI-II fractions), indicating a strong association with the PSD. 'integral component of postsynaptic density membrane (GO:0099061)' is based on (1) the transmembrane topology of the TARP γ-3 and (2) the known interaction with AMPARs (plasma membrane proteins) at the PSD. Experimental description: From text: "To determine the cellular distribution of the TARPs, we performed in situ hybridization on sagittal and coronal sections of adult rat brain with 35S-labeled antisense probes, which revealed.." "...We also explored the developmental course of TARP expression during rat ontogeny. Western blotting of brain cerebral cortex homogenates shows that.."
Gene products: Cacng3

Annotated activities:
1. activity of Cacng3 [cell fractionation, immunodetection assay, qualitative western immunoblotting: PMID 12771129]
   occurs in: postsynaptic density membrane (part of glutamatergic synapse (part of cerebral cortex)) [PMID 12771129]